A biochemical reaction

Equation:
Acetyl-CoA + 3 Malonyl-CoA + NADPH + H+ <=> 6-Methylsalicylate + 4 CoA + 3 CO2 + NADP+ + H2O

Compounds:
H2O (C00001, H2O)
NADPH (C00005, C21H30N7O17P3)
NADP+ (C00006, C21H29N7O17P3)
CoA (C00010, C21H36N7O16P3S)
CO2 (C00011, CO2)
Acetyl-CoA (C00024, C23H38N7O17P3S)
H+ (C00080, H)
Malonyl-CoA (C00083, C24H38N7O19P3S)
6-Methylsalicylate (C02657, C8H8O3)

Substrate-product pairs:
NADPH / NADP+ (RC00001)
CoA / Acetyl-CoA (RC00004)
CoA / Malonyl-CoA (RC00004)

Pathways:
Biosynthesis of enediyne antibiotics (map01059)
Metabolic pathways (map01100)
Biosynthesis of secondary metabolites (map01110)

Modules:
3,6-Dimethylsalicylyl-CoA biosynthesis, malonyl-CoA => 6-methylsalicylate => 3,6-dimethylsalicylyl-CoA (M00829)

This reaction is acyl-CoA:malonyl-CoA C-acyltransferase (decarboxylating, oxoacyl-reducing, thioester-hydrolysing and cyclizing).
KEGG reaction R07253

Enzymes:
6-methylsalicylic-acid synthase (EC 2.3.1.165)

Orthologs:
6-methylsalicylic acid synthase (ATX, chlB1, K15320)

Cross-references:
RHEA: 12243
